Reaction: UDP-glucose:4-hydroxybenzoate 4-O-beta-D-glucosyltransferase
KEGG reaction R01304

Equation
UDP-glucose + 4-Hydroxybenzoate <=> UDP + 4-(beta-D-Glucosyloxy)benzoate

Compounds
UDP (C00015, C9H14N2O12P2)
UDP-glucose (C00029, C15H24N2O17P2)
4-Hydroxybenzoate (C00156, C7H6O3)
4-(beta-D-Glucosyloxy)benzoate (C03993, C13H16O8)

Substrate-product pairs
UDP / UDP-glucose (RC00005)
4-Hydroxybenzoate / 4-(beta-D-Glucosyloxy)benzoate (RC00171)

Pathways
Ubiquinone and other terpenoid-quinone biosynthesis (map00130)

Enzymes
4-hydroxybenzoate 4-O-beta-D-glucosyltransferase (EC 2.4.1.194)

Cross-references
RHEA: 15156
